EC 4.2.2.11: guluronate-specific alginate lyase

Reaction catalysed:
- Eliminative cleavage of alginate to give oligosaccharides with 4-deoxy-alpha-L-erythro-hex-4-enuronosyl groups at their non-reducing ends and alpha-L-guluronate at their reducing end
Other names: alginase II; poly(alpha-L-guluronate) lyase
Comments:
- The enzyme catalyzes the degradation of alginate by a beta-elimination reaction.
- It cleaves the (1->4) bond between alpha-L-guluronate and either alpha-L-guluronate or beta-D-mannuronate, generating oligosaccharides with 4-deoxy-alpha-L-erythro-hex-4-enuronosyl groups at their non-reducing ends and alpha-L-guluronate at the reducing end.
- Depending on the composition of the substrate, the enzyme produces oligosaccharides ranging from two to six residues, with preference for shorter products. cf. EC 4.2.2.3.
Class: Lyases (EC 4.-.-.-) > Carbon-oxygen lyases (EC 4.2.-.-) > Acting on polysaccharides (EC 4.2.2.-)
